Organism: Pseudomonas aeruginosa PAO1
General function: Involved in electron carrier activity
Specific function: Participates in various redox reactions through the reversible oxidation of its active center dithiol to a disulfide and catalyzes dithiol-disulfide exchange reactions

Protein: Thioredoxin-1 (trxA, PA5240)